Glycerophospholipid Metabolism in Homo sapiens
Subsystem of Bordbar2011_HumanErythrocyte_MetabolicNetwork (BioModels MODEL1106080000), a genome-scale metabolic model of Homo sapiens. It holds 67 reactions and 52 genes.

reaction | equation | compartment | EC | gene rule | PMID
Diacylglycerol phosphate kinase (homo sapiens, C16:0, C16:0) | ATP + diacylglycerol (homo sapiens, C16:0, C16:0) <-> ADP + H+ + phosphatidic acid (homo sapiens, C16:0, C16:0) | cytoplasm | - | Dgkb.2 or Dgkz.3 or Dgkz.1 or Dgkb.1 or Dgkb.1 or Dgkd.2 or Dgkz.2 or Dgkd.1 or Dgka.1 or Dgkq.1 or Dgkh.2 or Dgki.1 or Dgkh.1 or Dgkg.1 or Dgke.1 | -
phosphatidate cytidylyltransferase (C16:0, C16:0) | CTP + H+ + phosphatidic acid (homo sapiens, C16:0, C16:0) -> CDP diacylglycerol (homo sapiens, C16:0, C16:0) + Diphosphate | cytoplasm | - | Cds1.1 | -
phosphatidylinositol synthase (Homo sapiens, C16:0, C16:0) | CDP diacylglycerol (homo sapiens, C16:0, C16:0) + myo-Inositol <-> CMP + H+ + phosphatidylinositol (homo sapiens, C16:0, C16:0) | cytoplasm | - | Cdipt.2 or Cdipt.1 | -
phosphatidylinositol 4-kinase (C16:0,C16:0) | ATP + phosphatidylinositol (homo sapiens, C16:0, C16:0) -> ADP + H+ + 1-Phosphatidyl-1D-myo-inositol 4-phosphate (homo sapiens, C16:0, C16:0) | cytoplasm | - | Pik4ca.1 or Pik4cb.1 or Pi4kii.1 | -
phosphatidylinositol 4-phosphate 5-kinase (C16:0,C16:0) | ATP + 1-Phosphatidyl-1D-myo-inositol 4-phosphate (homo sapiens, C16:0, C16:0) -> ADP + H+ + phosphatidylinositol 4,5-bisphosphate (homo sapiens, C16:0, C16:0) | cytoplasm | - | Pip5k1a.1 or Pip5k2c.1 or Pip5k3.1 or Pip5k1b.1 or Pip5k2b.2 or Pip5k1c.1 or Pip5k2a.1 or Pip5k3.2 or Pip5k3.3 or Pip5k2b.1 | -
Diacylglycerol phosphate kinase (homo sapiens, C16:0, C18:1) | ATP + diacylglycerol (homo sapiens, C16:0, C18:1) <-> ADP + H+ + phosphatidic acid (homo sapiens, C16:0, C18:1) | cytoplasm | - | Dgkb.2 or Dgkz.3 or Dgkz.1 or Dgkb.1 or Dgkb.1 or Dgkd.2 or Dgkz.2 or Dgkd.1 or Dgka.1 or Dgkq.1 or Dgkh.2 or Dgki.1 or Dgkh.1 or Dgkg.1 or Dgke.1 | -
phosphatidate cytidylyltransferase (C16:0, C18:1) | CTP + H+ + phosphatidic acid (homo sapiens, C16:0, C18:1) -> CDP diacylglycerol (homo sapiens, C16:0, C18:1) + Diphosphate | cytoplasm | - | Cds1.1 | -
phosphatidylinositol synthase (Homo sapiens, C16:0, C18:1) | CDP diacylglycerol (homo sapiens, C16:0, C18:1) + myo-Inositol <-> CMP + H+ + phosphatidylinositol (homo sapiens, C16:0, C18:1) | cytoplasm | - | Cdipt.2 or Cdipt.1 | -
phosphatidylinositol 4-kinase (C16:0,C18:1) | ATP + phosphatidylinositol (homo sapiens, C16:0, C18:1) -> ADP + H+ + 1-Phosphatidyl-1D-myo-inositol 4-phosphate (homo sapiens, C16:0, C18:1) | cytoplasm | - | Pik4ca.1 or Pik4cb.1 or Pi4kii.1 | -
phosphatidylinositol 4-phosphate 5-kinase (C16:0,C18:1) | ATP + 1-Phosphatidyl-1D-myo-inositol 4-phosphate (homo sapiens, C16:0, C18:1) -> ADP + H+ + phosphatidylinositol 4,5-bisphosphate (homo sapiens, C16:0, C18:1) | cytoplasm | - | Pip5k1a.1 or Pip5k2c.1 or Pip5k3.1 or Pip5k1b.1 or Pip5k2b.2 or Pip5k1c.1 or Pip5k2a.1 or Pip5k3.2 or Pip5k3.3 or Pip5k2b.1 | -
Diacylglycerol phosphate kinase (homo sapiens, C16:0, C18:2) | ATP + diacylglycerol (homo sapiens, C16:0, C18:2) <-> ADP + H+ + phosphatidic acid (homo sapiens, C16:0, C18:2) | cytoplasm | - | Dgkb.2 or Dgkz.3 or Dgkz.1 or Dgkb.1 or Dgkb.1 or Dgkd.2 or Dgkz.2 or Dgkd.1 or Dgka.1 or Dgkq.1 or Dgkh.2 or Dgki.1 or Dgkh.1 or Dgkg.1 or Dgke.1 | -
phosphatidate cytidylyltransferase (C16:0, C18:2) | CTP + H+ + phosphatidic acid (homo sapiens, C16:0, C18:2) -> CDP diacylglycerol (homo sapiens, C16:0, C18:2) + Diphosphate | cytoplasm | - | Cds1.1 | -
phosphatidylinositol synthase (Homo sapiens, C16:0, C18:2) | CDP diacylglycerol (homo sapiens, C16:0, C18:2) + myo-Inositol <-> CMP + H+ + phosphatidylinositol (homo sapiens, C16:0, C18:2) | cytoplasm | - | Cdipt.2 or Cdipt.1 | -
phosphatidylinositol 4-kinase (C16:0,C18:2) | ATP + phosphatidylinositol (homo sapiens, C16:0, C18:2) -> ADP + H+ + 1-Phosphatidyl-1D-myo-inositol 4-phosphate (homo sapiens, C16:0, C18:2) | cytoplasm | - | Pik4ca.1 or Pik4cb.1 or Pi4kii.1 | -
phosphatidylinositol 4-phosphate 5-kinase (C16:0,C18:2) | ATP + 1-Phosphatidyl-1D-myo-inositol 4-phosphate (homo sapiens, C16:0, C18:2) -> ADP + H+ + phosphatidylinositol 4,5-bisphosphate (homo sapiens, C16:0, C18:2) | cytoplasm | - | Pip5k1a.1 or Pip5k2c.1 or Pip5k3.1 or Pip5k1b.1 or Pip5k2b.2 or Pip5k1c.1 or Pip5k2a.1 or Pip5k3.2 or Pip5k3.3 or Pip5k2b.1 | -
Diacylglycerol phosphate kinase (homo sapiens, C18:1,C18:1) | ATP + diacylglycerol (homo sapiens, C18:1, C18:1) <-> ADP + H+ + phosphatidic acid (homo sapiens, C18:1, C18:1) | cytoplasm | - | Dgkb.2 or Dgkz.3 or Dgkz.1 or Dgkb.1 or Dgkb.1 or Dgkd.2 or Dgkz.2 or Dgkd.1 or Dgka.1 or Dgkq.1 or Dgkh.2 or Dgki.1 or Dgkh.1 or Dgkg.1 or Dgke.1 | -
phosphatidate cytidylyltransferase (C18:1,C18:1) | CTP + H+ + phosphatidic acid (homo sapiens, C18:1, C18:1) -> CDP diacylglycerol (homo sapiens, C18:1, C18:1) + Diphosphate | cytoplasm | - | Cds1.1 | -
phosphatidylinositol synthase (Homo sapiens, C18:1,C18:1) | CDP diacylglycerol (homo sapiens, C18:1, C18:1) + myo-Inositol <-> CMP + H+ + phosphatidylinositol (homo sapiens, C18:1, C18:1) | cytoplasm | - | Cdipt.2 or Cdipt.1 | -
phosphatidylinositol 4-kinase (C18:1,C18:1) | ATP + phosphatidylinositol (homo sapiens, C18:1, C18:1) -> ADP + H+ + 1-Phosphatidyl-1D-myo-inositol 4-phosphate (homo sapiens, C18:1, C18:1) | cytoplasm | - | Pik4ca.1 or Pik4cb.1 or Pi4kii.1 | -
phosphatidylinositol 4-phosphate 5-kinase (C18:1,C18:1) | ATP + 1-Phosphatidyl-1D-myo-inositol 4-phosphate (homo sapiens, C18:1, C18:1) -> ADP + H+ + phosphatidylinositol 4,5-bisphosphate (homo sapiens, C18:1, C18:1) | cytoplasm | - | Pip5k1a.1 or Pip5k2c.1 or Pip5k3.1 or Pip5k1b.1 or Pip5k2b.2 or Pip5k1c.1 or Pip5k2a.1 or Pip5k3.2 or Pip5k3.3 or Pip5k2b.1 | -
Diacylglycerol phosphate kinase (homo sapiens, C18:1,C18:2) | ATP + diacylglycerol (homo sapiens, C18:1, C18:2) <-> ADP + H+ + phosphatidic acid (homo sapiens, C18:1, C18:2) | cytoplasm | - | Dgkb.2 or Dgkz.3 or Dgkz.1 or Dgkb.1 or Dgkb.1 or Dgkd.2 or Dgkz.2 or Dgkd.1 or Dgka.1 or Dgkq.1 or Dgkh.2 or Dgki.1 or Dgkh.1 or Dgkg.1 or Dgke.1 | -
phosphatidate cytidylyltransferase (C18:1,C18:2) | CTP + H+ + phosphatidic acid (homo sapiens, C18:1, C18:2) -> CDP diacylglycerol (homo sapiens, C18:1, C18:2) + Diphosphate | cytoplasm | - | Cds1.1 | -
phosphatidylinositol synthase (Homo sapiens, C18:1,C18:2) | CDP diacylglycerol (homo sapiens, C18:1, C18:2) + myo-Inositol <-> CMP + H+ + phosphatidylinositol (homo sapiens, C18:1, C18:2) | cytoplasm | - | Cdipt.2 or Cdipt.1 | -
phosphatidylinositol 4-kinase (C18:1,C18:2) | ATP + phosphatidylinositol (homo sapiens, C18:1, C18:2) -> ADP + H+ + 1-Phosphatidyl-1D-myo-inositol 4-phosphate (homo sapiens, C18:1, C18:2) | cytoplasm | - | Pik4ca.1 or Pik4cb.1 or Pi4kii.1 | -
phosphatidylinositol 4-phosphate 5-kinase (C18:1,C18:2) | ATP + 1-Phosphatidyl-1D-myo-inositol 4-phosphate (homo sapiens, C18:1, C18:2) -> ADP + H+ + phosphatidylinositol 4,5-bisphosphate (homo sapiens, C18:1, C18:2) | cytoplasm | - | Pip5k1a.1 or Pip5k2c.1 or Pip5k3.1 or Pip5k1b.1 or Pip5k2b.2 or Pip5k1c.1 or Pip5k2a.1 or Pip5k3.2 or Pip5k3.3 or Pip5k2b.1 | -
Diacylglycerol phosphate kinase (homo sapiens, C18:2,C16:0) | ATP + diacylglycerol (homo sapiens, C18:2, C16:0) <-> ADP + H+ + phosphatidic acid (homo sapiens, C18:2, C16:0) | cytoplasm | - | Dgkb.2 or Dgkz.3 or Dgkz.1 or Dgkb.1 or Dgkb.1 or Dgkd.2 or Dgkz.2 or Dgkd.1 or Dgka.1 or Dgkq.1 or Dgkh.2 or Dgki.1 or Dgkh.1 or Dgkg.1 or Dgke.1 | -
phosphatidate cytidylyltransferase (C18:2,C16:0) | CTP + H+ + phosphatidic acid (homo sapiens, C18:2, C16:0) -> CDP diacylglycerol (homo sapiens, C18:2, C16:0) + Diphosphate | cytoplasm | - | Cds1.1 | -
phosphatidylinositol synthase (Homo sapiens, C18:2,C16:0) | CDP diacylglycerol (homo sapiens, C18:2, C16:0) + myo-Inositol <-> CMP + H+ + phosphatidylinositol (homo sapiens, C18:2, C16:0) | cytoplasm | - | Cdipt.2 or Cdipt.1 | -
phosphatidylinositol 4-kinase (C18:2,C16:0) | ATP + phosphatidylinositol (homo sapiens, C18:2, C16:0) -> ADP + H+ + 1-Phosphatidyl-1D-myo-inositol 4-phosphate (homo sapiens, C18:2, C16:0) | cytoplasm | - | Pik4ca.1 or Pik4cb.1 or Pi4kii.1 | -
phosphatidylinositol 4-phosphate 5-kinase (C18:2,C16:0) | ATP + 1-Phosphatidyl-1D-myo-inositol 4-phosphate (homo sapiens, C18:2, C16:0) -> ADP + H+ + phosphatidylinositol 4,5-bisphosphate (homo sapiens, C18:2, C16:0) | cytoplasm | - | Pip5k1a.1 or Pip5k2c.1 or Pip5k3.1 or Pip5k1b.1 or Pip5k2b.2 or Pip5k1c.1 or Pip5k2a.1 or Pip5k3.2 or Pip5k3.3 or Pip5k2b.1 | -
Diacylglycerol phosphate kinase (homo sapiens, C18:2,C18:1) | ATP + diacylglycerol (homo sapiens, C18:2, C18:1) <-> ADP + H+ + phosphatidic acid (homo sapiens, C18:2, C18:1) | cytoplasm | - | Dgkb.2 or Dgkz.3 or Dgkz.1 or Dgkb.1 or Dgkb.1 or Dgkd.2 or Dgkz.2 or Dgkd.1 or Dgka.1 or Dgkq.1 or Dgkh.2 or Dgki.1 or Dgkh.1 or Dgkg.1 or Dgke.1 | -
phosphatidate cytidylyltransferase (C18:2,C18:1) | CTP + H+ + phosphatidic acid (homo sapiens, C18:2, C18:1) -> CDP diacylglycerol (homo sapiens, C18:2, C18:1) + Diphosphate | cytoplasm | - | Cds1.1 | -
phosphatidylinositol synthase (Homo sapiens, C18:2,C18:1) | CDP diacylglycerol (homo sapiens, C18:2, C18:1) + myo-Inositol <-> CMP + H+ + phosphatidylinositol (homo sapiens, C18:2, C18:1) | cytoplasm | - | Cdipt.2 or Cdipt.1 | -
phosphatidylinositol 4-kinase (C18:2,C18 1) | ATP + phosphatidylinositol (homo sapiens, C18:2, C18:1) -> ADP + H+ + 1-Phosphatidyl-1D-myo-inositol 4-phosphate (homo sapiens, C18:2, C18:1) | cytoplasm | - | Pik4ca.1 or Pik4cb.1 or Pi4kii.1 | -
phosphatidylinositol 4-phosphate 5-kinase (C18:2,C18:1) | ATP + 1-Phosphatidyl-1D-myo-inositol 4-phosphate (homo sapiens, C18:2, C18:1) -> ADP + H+ + phosphatidylinositol 4,5-bisphosphate (homo sapiens, C18:2, C18:1) | cytoplasm | - | Pip5k1a.1 or Pip5k2c.1 or Pip5k3.1 or Pip5k1b.1 or Pip5k2b.2 or Pip5k1c.1 or Pip5k2a.1 or Pip5k3.2 or Pip5k3.3 or Pip5k2b.1 | -
glycerol kinase | ATP + Glycerol -> ADP + Glycerol 3-phosphate + H+ | cytoplasm | 2.7.1.30 | Gkp3.1 or Gk.1 or Gk.2 or Gk2.1 | -
choline phosphotransferase (C16:0, C16:0) | CDPcholine + diacylglycerol (homo sapiens, C16:0, C16:0) -> CMP + H+ + phosphatidylcholine (homo sapiens, C16:0, C16:0) | cytoplasm | - | CEPT1 or Chpt1.1 | -
phospholipase A2 (C16:0,C16:0) | H2O + phosphatidylcholine (homo sapiens, C16:0, C16:0) -> H+ + Hexadecanoate (n-C16:0) + lysophosphatidylcholine (homo sapiens, C16:0) | cytoplasm | - | Pla2g6.1 or Pla2g6.2 or Pla2g2a.1 | -
lysophospholipase (C16:0) | H2O + lysophosphatidylcholine (homo sapiens, C16:0) -> sn-Glycero-3-phosphocholine + H+ + Hexadecanoate (n-C16:0) | cytoplasm | - | LGALS13 or Pla2g4a.1 or Clc.1 | -
Glycerophosphodiester phosphodiesterase (Glycerophosphocholine) | sn-Glycero-3-phosphocholine + H2O -> Choline + Glycerol 3-phosphate + H+ | cytoplasm | 3.1.4.2, 3.1.4.46 | - | -
Choline kinase | ATP + Choline -> ADP + Choline phosphate + H+ | cytoplasm | 2.7.1.32 | Chkl.2 or Chkl.1 or Chk.2 or Chk.1 | -
choline phosphate phosphatase | Choline phosphate + H2O -> Choline + Phosphate | cytoplasm | 3.1.3.75 | Phospho1.1 | -
choline phosphate cytididyltransferase | Choline phosphate + CTP + H+ -> CDPcholine + Diphosphate | cytoplasm | 2.7.7.15 | Pcyt1a.1 or Pcyt1b.1 | -
choline phosphotransferase (C16:0, C18:1) | CDPcholine + diacylglycerol (homo sapiens, C16:0, C18:1) -> CMP + H+ + phosphatidylcholine (homo sapiens, C16:0, C18:1) | cytoplasm | - | CEPT1 or Chpt1.1 | -
phospholipase A2 (C16:0,C18:1) | H2O + phosphatidylcholine (homo sapiens, C16:0, C18:1) -> H+ + lysophosphatidylcholine (homo sapiens, C16:0) + octadecenoate (n-C18:1) | cytoplasm | - | Pla2g6.1 or Pla2g6.2 or Pla2g2a.1 | -
choline phosphotransferase (C16:0, C18:2) | CDPcholine + diacylglycerol (homo sapiens, C16:0, C18:2) -> CMP + H+ + phosphatidylcholine (homo sapiens, C16:0, C18:2) | cytoplasm | - | CEPT1 or Chpt1.1 | -
phospholipase A2 (C16:0,C18:2) | H2O + phosphatidylcholine (homo sapiens, C16:0, C18:2) -> H+ + linoleic acid (all cis C18:2) n-6 + lysophosphatidylcholine (homo sapiens, C16:0) | cytoplasm | - | Pla2g6.1 or Pla2g6.2 or Pla2g2a.1 | -
choline phosphotransferase (C18:1, C18:1) | CDPcholine + diacylglycerol (homo sapiens, C18:1, C18:1) -> CMP + H+ + phosphatidylcholine (homo sapiens, C18:1, C18:1) | cytoplasm | - | CEPT1 or Chpt1.1 | -
phospholipase A2 (C18:1,C18:1) | H2O + phosphatidylcholine (homo sapiens, C18:1, C18:1) -> H+ + lysophosphatidylcholine (homo sapiens, C18:1) + octadecenoate (n-C18:1) | cytoplasm | - | Pla2g6.1 or Pla2g6.2 or Pla2g2a.1 | -
lysophospholipase (C18:1) | H2O + lysophosphatidylcholine (homo sapiens, C18:1) -> sn-Glycero-3-phosphocholine + H+ + octadecenoate (n-C18:1) | cytoplasm | - | LGALS13 or Pla2g4a.1 or Clc.1 | -
choline phosphotransferase (C18:1, C18:2) | CDPcholine + diacylglycerol (homo sapiens, C18:1, C18:2) -> CMP + H+ + phosphatidylcholine (homo sapiens, C18:1, C18:2) | cytoplasm | - | CEPT1 or Chpt1.1 | -
phospholipase A2 (C18:1,C18:2) | H2O + phosphatidylcholine (homo sapiens, C18:1, C18:2) -> H+ + linoleic acid (all cis C18:2) n-6 + lysophosphatidylcholine (homo sapiens, C18:1) | cytoplasm | - | Pla2g6.1 or Pla2g6.2 or Pla2g2a.1 | -
choline phosphotransferase (C18:2, C16:0) | CDPcholine + diacylglycerol (homo sapiens, C18:2, C16:0) -> CMP + H+ + phosphatidylcholine (homo sapiens, C18:2, C16:0) | cytoplasm | - | CEPT1 or Chpt1.1 | -
phospholipase A2 (C18:2,C16:0) | H2O + phosphatidylcholine (homo sapiens, C18:2, C16:0) -> H+ + Hexadecanoate (n-C16:0) + lysophosphatidylcholine (homo sapiens, C18:2) | cytoplasm | - | Pla2g6.1 or Pla2g6.2 or Pla2g2a.1 | -
lysophospholipase (C18:w) | H2O + lysophosphatidylcholine (homo sapiens, C18:2) -> sn-Glycero-3-phosphocholine + H+ + linoleic acid (all cis C18:2) n-6 | cytoplasm | - | LGALS13 or Pla2g4a.1 or Clc.1 | -
choline phosphotransferase (C18:2, C18:1) | CDPcholine + diacylglycerol (homo sapiens, C18:2, C18:1) -> CMP + H+ + phosphatidylcholine (homo sapiens, C18:2, C18:1) | cytoplasm | - | CEPT1 or Chpt1.1 | -
phospholipase A2 (C18:2,C18:1) | H2O + phosphatidylcholine (homo sapiens, C18:2, C18:1) -> H+ + lysophosphatidylcholine (homo sapiens, C18:2) + octadecenoate (n-C18:1) | cytoplasm | - | Pla2g6.1 or Pla2g6.2 or Pla2g2a.1 | -
ethanolamine phosphotransferase (C16:0,C16:0) | CDPethanolamine + diacylglycerol (homo sapiens, C16:0, C16:0) -> CMP + H+ + phosphatidylethanolamine (homo sapiens, C16:0, C16:0) | cytoplasm | - | CEPT1 | -
ethanolamine phosphotransferase (C16:0,C18:1) | CDPethanolamine + diacylglycerol (homo sapiens, C16:0, C18:1) -> CMP + H+ + phosphatidylethanolamine (homo sapiens, C16:0, C18:1) | cytoplasm | - | CEPT1 | -
ethanolamine phosphotransferase (C16:0,C18:2) | CDPethanolamine + diacylglycerol (homo sapiens, C16:0, C18:2) -> CMP + H+ + phosphatidylethanolamine (homo sapiens, C16:0, C18:2) | cytoplasm | - | CEPT1 | -
ethanolamine phosphotransferase (C18:1,C18:1) | CDPethanolamine + diacylglycerol (homo sapiens, C18:1, C18:1) -> CMP + H+ + phosphatidylethanolamine (homo sapiens, C18:1, C18:1) | cytoplasm | - | CEPT1 | -
ethanolamine phosphotransferase (C18:1,C18:2) | CDPethanolamine + diacylglycerol (homo sapiens, C18:1, C18:2) -> CMP + H+ + phosphatidylethanolamine (homo sapiens, C18:1, C18:2) | cytoplasm | - | CEPT1 | -
ethanolamine phosphotransferase (C18:2,C16:0) | CDPethanolamine + diacylglycerol (homo sapiens, C18:2, C16:0) -> CMP + H+ + phosphatidylethanolamine (homo sapiens, C18:2, C16:0) | cytoplasm | - | CEPT1 | -
ethanolamine phosphotransferase (C18:2,C18:1) | CDPethanolamine + diacylglycerol (homo sapiens, C18:2, C18:1) -> CMP + H+ + phosphatidylethanolamine (homo sapiens, C18:2, C18:1) | cytoplasm | - | CEPT1 | -
Ethanolamine kinase | ATP + Ethanolamine -> ADP + Ethanolamine phosphate + H+ | cytoplasm | 2.7.1.82 | ETNK2 or ETNK1 or Chk.1 or Chk.2 | -
ethanolamine phosphate phosphatase | Ethanolamine phosphate + H2O -> Ethanolamine + Phosphate | cytoplasm | 3.1.3.75 | Phospho1.1 | -
phosphoethanolamine cytidyltransferase | CTP + Ethanolamine phosphate + H+ -> CDPethanolamine + Diphosphate | cytoplasm | 2.7.7.14 | Pcyt2.1 | -